# Brensocatib hydrate (JAN)
KEGG drug D12746
Also called: Brensocatib monohydrate; Brinsupri (TN)

Properties:
Formula: C23H24N4O4. H2O
Exact mass: 438.1903
Mol weight: 438.48

Efficacy:
Lung disease therapeutic agent, Cathepsin C inhibitor

Targets:
CTSC (DPP1)

Pathways of the targets:
Lysosome (hsa04142)
Apoptosis (hsa04210)

Metabolism:
Enzyme: CYP3A4; CYP2C8, CYP2D6

Class:
Metabolizing enzyme substrate
DG02918  CYP2C8 substrate
DG01644  CYP2D6 substrate
DG01633  CYP3A/CYP3A4 substrate
DG02913  CYP3A4 substrate

Classification:
Drug groups > Metabolizing enzyme substrate > DG02918  CYP2C8 substrate > DG03287  Brensocatib
Drug groups > Metabolizing enzyme substrate > DG01644  CYP2D6 substrate > DG03287  Brensocatib
Drug groups > Metabolizing enzyme substrate > DG01633  CYP3A/CYP3A4 substrate > DG02913  CYP3A4 substrate > DG03287  Brensocatib
Target-based classification of drugs > Peptidases and inhibitors > Cysteine peptidases > Papain family > CTSC (DPP1)
New drug approvals in the USA [br08319.html] > New molecular entities and new therapeutic biological products
New drug approvals in the USA, Europe and Japan [br08328.html] > Approval dates by FDA, EMA and PMDA
Drug metabolizing enzymes and transporters [br08309.html] > Drug metabolizing enzymes

Comment:
Treatment of non-cystic fibrosis bronchiectasis
Chemical structure group: DG03287
Product (DG03287): D12746<US>

Cross-references:
PubChem: 497621159
